Scribble cell polarity complex, DLG3-LLGL2-SCRIB variant
Organism: Homo sapiens
Complex Portal accession: CPX-6185
Also called: Scribble/Lgl/Dlg polarity protein complex

Evolutionarily conserved complex that acts as a key regulator of cell polarity and cell shape. It plays a major role in establishment, regulation, and maintenance of apicobasal polarity in epithelial cells. It localizes to the basolateral membrane in epithelial cells and is required for proper localization of the other PDZ protein complexes involved in apicobasal polarity: CRUMBS (CPX-6166, CPX-6167 and CPX-6180) and PAR.

Properties: In humans there are five DLG (DLG1-5) and two LGL (LLGL1-2) genes.

Gene Ontology: establishment or maintenance of epithelial cell apical/basal polarity (GO:0045197); adherens junction (GO:0005912)

Components:
- SCRIB (Protein scribble homolog, UniProt Q14160)
- LLGL2 (LLGL scribble cell polarity complex component 2, UniProt Q6P1M3)
- DLG3 (MAGUK scaffold protein DLG3, UniProt Q92796)

Evidence: biological system reconstruction evidence based on inference from background scientific knowledge used in manual assertion (ECO:0005547)
References: PMID 32411799, PMID 23397623